Organism: Saccharomyces cerevisiae S288C
Assembly: Heterodimer

Components:
PHO85 (Cyclin-dependent protein kinase PHO85, UniProt P17157), 1 copy
PCL8 (PHO85 cyclin-8, UniProt Q08966), 1 copy

EC: 2.7.11.22
Rhea reactions: RHEA:46608, RHEA:17989
Evidence: physical interaction evidence used in manual assertion (ECO:0000353); intact:EBI-1150943

Complex: PCL8-PHO85 kinase complex
Complex Portal accession: CPX-1691

Cyclin-dependent protein kinase that phosphorylates and inactivates GSY2 (P27472), a regulatory enzyme in glycogen synthesis, thus controlling glycogen synthase activities in response to nutrient availability.

Gene Ontology: cyclin-dependent protein serine/threonine kinase activity (GO:0004693); cyclin-dependent protein kinase holoenzyme complex (GO:0000307); regulation of glycogen biosynthetic process (GO:0005979)